Relations of Homo sapiens PALM3 in Comparative Toxicogenomics Database, through Pathway Commons
This database curates links between chemicals and genes. Its gene-to-gene pairs are inferred by rule, often only because both genes are linked to the same chemical, so the cited papers may not show a direct effect.

PALM3 has its expression controlled by NOG [PMID 27188386]; TGFB1 [PMID 30165855].
PALM3 has its state changed by CXCL8 [PMID 25435355, 28238931]; HSPA1A [PMID 25435355, 31730894].
PALM3 is affected by 17beta-estradiol [PMID 30165855, 31614463]; Delta(9)-tetrahydrocannabinol [PMID 29691375]; FR900359 [PMID 37730182]; N(alpha)-methyl-L-tryptophan [PMID 31054353]; N-methyl-4-phenylpyridinium [PMID 24810058]; O-methyleugenol [PMID 32234424]; aflatoxin B1 [PMID 27153756]; benzo[a]pyrene [PMID 25435355, 27901495, 32234424]; caffeine [PMID 35688186]; dinophysistoxin 1 [PMID 28939011]; dorsomorphin [PMID 27188386]; entinostat [PMID 26272509, 27188386]; fulvestrant [PMID 31601247]; iron dichloride [PMID 35984750]; pentanal [PMID 26079696]; rotenone [PMID 29955902]; sunitinib [PMID 31533062]; tris(2-butoxyethyl) phosphate [PMID 29024780]; valproic acid [PMID 23179753, 25979313, 26272509, 27188386, 28001369, 29154799]; zearalenone [PMID 36828454].